satratoxin G
Homo sapiens, Comparative Toxicogenomics Database, MeSH C028268

Satratoxin G results in increased phosphorylation of protein:
- ATM (PMID 20150440)

Satratoxin G results in increased activity of protein:
- H2AX (PMID 20150440)
